Pathway figure: Effect of oxaliplatin on NAD+ and NADP+ synthesis and salvage pathways
Paper: Oxaliplatin-induced cardiotoxicity in mice is connected to the changes in energy metabolism in the heart tissue. Junwei Du, et al. bioRxiv. 2023 May 25;NA(NA). PMC10245950, F13
Candidate Homo sapiens genes, from OCR of the figure and alias matching: NNT, CD38, PNP, NAMPT, SLC25A51, SIRT3, SIRT2, SIRT1, BST1, SIRT4, NADK, ENPP5, ENPP2, ENPP1, ENPP4, NUDT12, ENPP6, ENPP3, NMNAT1, NMNAT3

Caption: Effect of oxaliplatin on NAD+ and NADP+ synthesis and salvage pathways. The overall upregulation of the genes point to increased attempts to rebuild the cellular NAD+ pool. Abbreviations: CD38, NAD+ nucleosidase (Cd38); ENPP 1/2/3/4/5/6, ectonucleotide pyrophosphatase /phosphodiesterase 1–6 (Enpp1, Enpp2, Enpp3, Enpp4, Enpp5, Enpp6); NADK, NAD kinase (Nadk); NAMPT, nicotinamide phosphoribosyltransferase (Nampt); NNT, nicotinamide nucleotide transhydrogenase (Nnt); NRK2, nicotinamide riboside kinase 2 (Nmrk2); NT5E, ecto 5’-nucleotidase or CD73 (Nt5e); PNP, purine nucleoside phosphorylase (Pnp); ENT1, equilibrative nucleoside transporters 1/2/3 (Slc29a1, Slc29a2, Slc29a3); MCT1, monocarboxylic acid transporter 1 (Slc16a1); NADSYN1 (NAD Synthetase 1, Nadsyn1); NMNAT1/3 (nicotinamide nucleotide adenylyltransferases 1 and 3 (Nmnat1 and Nmnat3); NRK1 (nicotinamide riboside kinase 1 (Nmrk1); NUDT12; nudix hydrolase 12 (Nudt12); SIRT1/2/5/6 (sirtuins, Sirt1, Sirt2, Sirt5, and Sirt6); Slc25a51, mitochondrial nicotinamide adenine dinucleotide transporter (Slc25a51). ‘?’ - transporter for nicotinamide remains unidentified in heart. The pathway is derived from the KEGG database. Blue – upregulated genes, red downregulated genes, grey – not affected genes
